Automatic matches of the figure's words to Homo sapiens gene names (unchecked): METTL14, P2RX6, METTL3, DROSHA, DGCR8, MIR1246, SPRED2, NKAP, SOX4, PHLPP2, ZMYM1, YTHDF2, GAS5, ZBTB4, YTHDF1, YTHDF3, NKX3-1, LHPP, MALAT1, EIF3A, SIAH1, FBXO45, CDH1, EZH2, ZEB1, SMAD2, SMAD3, ALKBH5
Automatic matches of the figure's words to Mus musculus gene names (unchecked): Mettl14, P2rx6, Mettl3, Drosha, Dgcr8, Spred2, Nkap, Sox4, Phlpp2, Zmym1, Ythdf2, Gas5, Zbtb4, Ythdf1, Ythdf3, Nkx3-1, Lhpp, Malat1, Eif3a, Fbxo45, Cdh1, Ezh2, Zeb1, Smad2, Smad3, Alkbh5

Caption: N6-methyladenosine and cancer invasion and migration. a m6A modification can regulate the tumor cell invasion and metastasis by affecting the different signaling pathways, including mitogen-activated protein kinase (MAPK), AKT, and Hippo signaling pathways. b m6A modification can affect the process of epithelial-mesenchymal transition (EMT) by regulating the tumor growth factor beta (TGF-β) and Hippo signaling pathway, or by regulating the roles of key molecules associated with EMT, such as E-cadherin, Snail, and Zeb1
Paper: N6-methyladenosine-dependent signalling in cancer progression and insights into cancer therapies. Fenghua Tan, et al. J Exp Clin Cancer Res. 2021;40:146. PMC8082653, F4
Pathway figure: N6-methyladenosine-dependent signalling in cancer progression and insights into cancer therapies
